# Bace1 (beta-site APP cleaving enzyme 1)

Organism: Mus musculus
Source: PhosphoSitePlus regulatory sites

Modified sites with a known effect (1):
- K501 sumoylation: ADDISLLk_______ | function: protein stabilization; intracellular localization; enzymatic activity, induced | PMID 29581300

Protein type: EC 3.4.23.46; Membrane protein, integral; Protease
UniProt: P56818
